MNXR165053: aryldialkylphosphatase

Reaction: O,O-diethyl hydrogen thiophosphate + chlorferron = coumaphos + H2O
Mass and charge balanced.
Compounds:
- O,O-diethyl hydrogen thiophosphate (MNXM4569; chebi:28006), C4H11O3PS, charge 0, SMILES CCOP(O)(=S)OCC
- chlorferron (MNXM46352; chebi:38620), C10H7ClO3, charge 0, SMILES CC1=C(Cl)C(=O)OC2=C1C=CC(O)=C2
- coumaphos (MNXM47731; chebi:3903), C14H16ClO5PS, charge 0, SMILES CCOP(=S)(OCC)OC1=CC2=C(C=C1)C(C)=C(Cl)C(=O)O2
- H2O (WATER; mnx:WATER), H2O, charge 0, SMILES [H]O[H]
EC numbers: 3.1.8.1 (aryldialkylphosphatase)

The same reaction in each source database:
- MetaCyc RXN-20732: coumaphos + H2O => chlorferone + diethylthiophosphate + H+
